Set: MOLAS_ROOT_RED-LIGHT/DARKGROWN_UP
Species: Arabidopsis thaliana
Database: PlantGSEA
Description: Up-regulated in roots of 7 day old seedlings exposed to 1 h of red light compared to darkgrown controls (Table  S1 PubmedID:16908503)
Collection: Literature

Genes (228):
ABCG4, ABCI20, ABCI21, ABIL1, ABS2, AFH1, ARF12, ARF15, ARF20, ARF21, ARF22, ASPGB1, AT1G04880, AT1G04990, AT1G09440, AT1G13670, AT1G20300, AT1G20720, AT1G21340, AT1G22080, AT1G25988, AT1G32690, AT1G32860, AT1G43000, AT1G43010,
AT1G47610, AT1G51210, AT1G51250, AT1G52380, AT1G65180, AT1G66000, AT1G66060, AT1G69420, AT1G72960, AT1G74070, AT1G74800, AT1G76280, AT1G77405, AT1G78060, AT1G78210, AT2G07698, AT2G16365, AT2G21120, AT2G21480, AT2G22930, AT2G24410, AT2G24830, AT2G30220, AT2G30310, AT2G30960,
AT2G36030, AT2G41250, AT3G01810, AT3G02910, AT3G09630, AT3G12320, AT3G13420, AT3G14410, AT3G16350, AT3G17640, AT3G17800, AT3G18210, AT3G22350, AT3G25490, AT3G25850, AT3G27880, AT3G30220, AT3G31900, AT3G45160, AT3G46600, AT3G48600, AT3G53140, AT4G01210, AT4G08760, AT4G10550,
AT4G11290, AT4G15010, AT4G15660, AT4G17910, AT4G23540, AT4G23740, AT4G24330, AT4G27510, AT4G33920, AT4G34660, AT4G34880, AT4G34960, AT5G02680, AT5G05190, AT5G06980, AT5G07890, AT5G15480, AT5G17200, AT5G18610, AT5G19940, AT5G20000, AT5G22820, AT5G22990, AT5G25410, AT5G25860,
AT5G28910, AT5G35430, AT5G35870, AT5G37170, AT5G41170, AT5G41890, AT5G44360, AT5G48800, AT5G50890, AT5G52490, AT5G61140, AT5G62440, AT5G63830, AT5G64010, AT5G64170, ATCG01230, atp1, BBX29, BPEp, BTR1L, BUB3.1, BUB3.2, CAC2, CAD2, CAD3,
CDF3, CIPK13, CIPK21, CLE17, COR413-PM1, CP12-2, CPC, CSD2, CYP81G1, DDB2, DRP3A, EDL1, ELF4, ELF9, EMB1865, EMB2759, EMB2763, ESP, GAUT1, GBF3, GI, GLP10, GRP3S, GSTF12, GSTF5,
GSTU25, GulLO7, GXM3, HCD1, HDG4, HDG9, HIPP21, HMGB3, HOG1, HSFA6B, HSFC1, HY5, IPT3, KAT5, LCR10, LEA3, LpxA, LUT1, MFP2, MSH2, MYB49, MYBR1, NAC075, NIP1, OCP3,
OFP1, PAL3, PAP17, PBB2, PCL1, PGM, PKS1, PME44, psaB, psaC, PSBO2, PUM10, PYR1, QKY, RAP2.6, RD26, RFC3, ROC7, RPA70B, RPL16B, rpl32, RPL4, rps12, rps15ae, rps7,
RPT2, RPT6A, RUP1, RWP1, RXF12, SCPL32, SDF2, SEC15A, SEP3, SIGE, SNI1, SPA1, SPS3F, STO, TIC55-II, TMAC2, TPS21, UBA 2, UGT78D2, UGT84A2, ULP1D, UNE15, VAR2, VHP2;2, VTC4,
WAV2, WRKY43, XCP2
